Fatty Acids, Omega-6
Mus musculus, Comparative Toxicogenomics Database, MeSH D043371

Effects on cell and tissue processes:
- [[Pyridostigmine Bromide co-treated with Permethrin] affects cellular lipid metabolic process] which results in decreased abundance of Fatty Acids, Omega-6, in Brain (PMID 27984134)
